L-arginine biosynthesis I (via L-ornithine)

Organisms with evidence: Escherichia coli K-12 substr. MG1655, Moritella sp., Myxococcus xanthus, Salmonella enterica enterica serovar Typhimurium, Vibrionaceae
Source: MetaCyc
The source copy stores no step order; order and directions below are inferred from shared metabolites.

Reaction steps:
1. L-glutamate + acetyl-CoA <=> H+ + N-acetyl-L-glutamate + coenzyme A (EC 2.3.1.1; N-ACETYLTRANSFER-RXN)
   enzyme: acetylglutamate synthase, gene not recorded
   enzyme: N-acetylglutamate synthase, gene not recorded (protein ArgJ)
   enzyme: L-glutamate N-acetyltransferase [Saccharomyces cerevisiae], encoded by ARG7 (YMR062C); located in mitochondrial lumen, mitochondrion
   enzyme: L-glutamate N-acetyltransferase [Corynebacterium glutamicum], encoded by cg3035 (Q8NM40)
   enzyme: N-acetylglutamate synthase [Escherichia coli], encoded by argA (b2818); inhibited by Cd2+, Cu2+, O-[L-norvalyl-5]-isourea, L-arginine, L-indospicine, Zn2+, L-citrulline, Hg2+; located in cytosol
   enzyme: N-acetylglutamate synthase [Bacillus subtilis], encoded by argJ; located in cytosol
   enzyme: N-acetylglutamate synthase [Saccharomyces cerevisiae], encoded by ARG2
2. N-acetyl-L-glutamate + ATP <=> N-acetylglutamyl-phosphate + ADP (EC 2.7.2.8; ACETYLGLUTKIN-RXN)
   enzyme: acetylglutamate kinase, gene not recorded
   enzyme: acetylglutamate kinase, gene not recorded (protein ArgB); inhibited by L-arginine
   enzyme: acetylglutamate kinase [Escherichia coli], encoded by argB (b3959); cofactors: Mg2+; located in cytosol
   enzyme: acetylglutamate kinase [Bacillus subtilis], encoded by argB
   enzyme: acetylglutamate kinase [Saccharomyces cerevisiae], encoded by ARG5,6
3. H+ + N-acetylglutamyl-phosphate + NADPH <=> N-acetyl-L-glutamate 5-semialdehyde + NADP+ + phosphate (EC 1.2.1.38; N-ACETYLGLUTPREDUCT-RXN)
   enzyme: N-acetylglutamylphosphate reductase, gene not recorded
   enzyme: N-acetyl-γ-glutamyl-phosphate reductase, gene not recorded
   enzyme: N-acetylglutamylphosphate reductase [Escherichia coli], encoded by argC (b3958); inhibited by Ni2+, Mn2+, Zn2+, Fe2+, Cu2+, a sulfhydryl reagent; located in cytosol
   enzyme: N-acetylglutamylphosphate reductase [Bacillus subtilis], encoded by argC
   enzyme: N-acetylglutamylphosphate reductase [Saccharomyces cerevisiae], encoded by ARG5,6
4. L-glutamate + N-acetyl-L-glutamate 5-semialdehyde <=> N-acetyl-L-ornithine + 2-oxoglutarate (EC 2.6.1.11; ACETYLORNTRANSAM-RXN)
   enzyme: acetylornithine aminotransferase, gene not recorded; cofactors: pyridoxal 5'-phosphate
   enzyme: N-acetylornithine aminotransferase [Escherichia coli], encoded by gabT (b2662), astC (b1748); cofactors: pyridoxal 5'-phosphate; located in cytosol
   enzyme: acetylornithine aminotransferase, gene not recorded
   enzyme: N-acetylornithine aminotransferase [Escherichia coli], encoded by argD (b3359); cofactors: pyridoxal 5'-phosphate; inhibited by Cu2+, Fe2+, a sulfhydryl reagent; located in cytosol
   enzyme: acetylornithine transaminase [Pseudomonas aeruginosa], encoded by aruC (PA0895)
   enzyme: N-acetylornithine aminotransferase [Bacillus subtilis], encoded by argD
   enzyme: N-acetylornithine aminotransferase [Saccharomyces cerevisiae], encoded by ARG8
5. N-acetyl-L-ornithine + H2O => L-ornithine + acetate (EC 3.5.1.16; ACETYLORNDEACET-RXN)
   enzyme: acetylornithine deacetylase [Escherichia coli], encoded by argE (b3957); cofactors: Zn2+; activated by glutathione, phosphate, Co2+; inhibited by acetate (competitive), L-ornithine (competitive), sodium fluoride (uncompetitive), a sulfhydryl reagent, N-α-acetyl-DL-norvaline, EDTA, Ni2+, Zn2+, Cd2+, Cu2+; located in cytosol
   enzyme: N-acetylornithinase, gene not recorded
   enzyme: acetylornithine deacetylase [Bacillus subtilis], encoded by argE
6. 2 ATP + L-glutamine + hydrogencarbonate + H2O => L-glutamate + carbamoyl phosphate + 2 ADP + phosphate + 2 H+ (EC 6.3.5.5; CARBPSYN-RXN)
   enzyme: carbamoyl-phosphate synthetase, gene not recorded (protein carbamoyl-phosphate synthetase A large subunit + carbamoyl-phosphate synthetase A small subunit); cofactors: Mg2+; activated by K+; inhibited by tetraethylammonium, triethanolamine, Li+, tris, L-arginine, tetramethylammonium
   enzyme: glutamine-dependent carbamoyl-phosphate synthase [Homo sapiens], encoded by CAD (P27708); located in cytoplasm
   enzyme: carbamoyl-phosphate synthase (glutamine-hydrolysing) [Bacillus subtilis], encoded by pyrAA (BSU15510) + pyrAB (BSU15520)
   enzyme: carbamoyl phosphate synthase [Saccharomyces cerevisiae], encoded by URA2 (YJL130C); inhibited by UTP (allosteric); located in cytosol
   enzyme: carbamoyl phosphate synthetase [Escherichia coli], encoded by carB (b0033) + carA (b0032); cofactors: Mg2+; activated by L-ornithine (allosteric), IMP (allosteric), ammonium (allosteric), K+; inhibited by UMP (allosteric), acivicin, cyanate (competitive), 6-diazo-5-oxo-L-norleucine, L-2-amino-4-oxo-5-chloropentanoate, L-azaserine; located in cytosol
   enzyme: carbamoyl-phosphate synthetase [Saccharomyces cerevisiae], encoded by CPA1 (YOR303W) + CPA2 (YJR109C)
   enzyme: carbamoyl phosphate synthetase [Bacillus subtilis], encoded by carB, carA
7. L-ornithine + carbamoyl phosphate <=> H+ + L-citrulline + phosphate (EC 2.1.3.3; ORNCARBAMTRANSFER-RXN)
   enzyme: ornithine carbamoyltransferase [Arabidopsis thaliana], encoded by OTC (At1g75330)
   enzyme: ornithine carbamoyltransferase [Homo sapiens], encoded by OTC (P00480); activated by 2-mercaptoethanol; inhibited by Zn2+, L-norvaline (competitive), L-dithiothreitol; located in cytoplasm, mitochondrial lumen, mitochondrion
   enzyme: L-ornithine carbamoyltransferase [Sulfolobus acidocaldarius], encoded by argF (Saci_1408)
   enzyme: ornithine carbamoyltransferase, catabolic [Halobacterium salinarum], encoded by arcB (VNG_6315G); activated by L-arginine; inhibited by GTP, phosphate, AMP, ADP, ATP, CTP, UTP; located in cytosol
   enzyme: ornithine carbamoyltransferase, gene not recorded
   enzyme: ornithine carbamoyltransferase [Escherichia coli], encoded by argI (b4254); inhibited by L-norvaline, a sulfhydryl reagent, Zn2+ (competitive), phosphate, N-δ-(phosphonoacetyl)-L-ornithine; located in cytosol
   enzyme: ornithine carbamoyltransferase, catabolic [Mycoplasma pneumoniae], encoded by arcB (MPN_306); located in cytosol
   enzyme: ornithine carbamoyltransferase [Escherichia coli], encoded by argF (b0273); inhibited by N-δ-(phosphonoacetyl)-L-ornithine, a sulfhydryl reagent, Zn2+ (competitive); located in cytosol
   enzyme: ornithine carbamoyltransferase [Saccharomyces cerevisiae], encoded by ARG3 (YJL088W)
   enzyme: ornithine carbamoyltransferase, catabolic [Bacillus subtilis], encoded by argF; located in cytosol
   follows step 5
8. L-aspartate + L-citrulline + ATP => H+ + L-arginino-succinate + diphosphate + AMP (EC 6.3.4.5; ARGSUCCINSYN-RXN)
   enzyme: arginosuccinate synthetase, gene not recorded
   enzyme: argininosuccinate synthase [Homo sapiens], encoded by ASS1 (P00966); activated by Mg2+ (allosteric); located in cytoplasm
   enzyme: argininosuccinate synthase, gene not recorded (protein ArgG)
   enzyme: arginosuccinate synthetase [Bacillus subtilis], encoded by argG
   enzyme: arginosuccinate synthetase [Saccharomyces cerevisiae], encoded by ARG1
9. L-arginino-succinate <=> L-arginine + fumarate (EC 4.3.2.1; ARGSUCCINLYA-RXN)
   enzyme: argininosuccinase, gene not recorded
   enzyme: argininosuccinate lyase [Homo sapiens], encoded by ASL (P04424); located in cytoplasm
   enzyme: argininosuccinate lyase [Escherichia coli], encoded by argH (b3960); activated by Ni2+, Co2+; inhibited by a sulfhydryl reagent, Zn2+; located in cytosol
   enzyme: argininosuccinate lyase, gene not recorded
   enzyme: argininosuccinate lyase [Bacillus subtilis], encoded by argH
   enzyme: argininosuccinate lyase [Saccharomyces cerevisiae], encoded by ARG4

Genes (33): ARG7, cg3035, argA, argJ, ARG2, argB, ARG5,6, argC, gabT, astC, argD, aruC, ARG8, argE, CAD, pyrAA, pyrAB, URA2, carB, carA, CPA1, CPA2, OTC, argF, arcB, argI, ARG3, ASS1, argG, ARG1, ASL, argH, ARG4

Identifier: ARGSYN-PWY
Pathway class: L-arginine Biosynthesis
Part of: superpathway of arginine and polyamine biosynthesis
Sub-pathways: L-ornithine biosynthesis I
Linked pathways: L-glutamate -> L-glutamate Biosynthesis; L-aspartate -> L-aspartate biosynthesis
Expected taxonomic range: Archaea; Viridiplantae; Bacteria
Key reactions: acetylornithine deacetylase; acetylornithine deacetylase
References: PMID 12633501, 3534538, 9829957, 16585758, 23434852, 10692366

Summary:
General Background

Arginine biosynthesis is notable for its complexity and variability at the genetic level, and by its connection with several other pathways, such as pyrimidine and polyamine biosynthesis, and certain degradative pathways. The initial steps of the arginine biosynthetic pathways proceed via N-acetylated intermediates. The presumed reason for this is that the acetylation prevents the spontaneous cyclization of glutamate derivatives, which leads to proline biosynthesis, thus keeping the two pathways separate [PMID 12633501]. A variation of the pathway found in some archaebacteria and hyperthermophilic bacteria utilizes a dedicated carrier protein to protect the intermediates instead of acetylation.

Several alternative arginine biosynthetic pathways have evolved in bacteria:

In arginine biosynthesis I (via L-ornithine), which is not very common, the key intermediate N-acetyl-L-glutamate (NAG) is formed by the enzyme EC 2.3.1.1, amino-acid N-acetyltransferase. A second key intermediate downstream, N-acetyl-L-ornithine, is hydrolyzed by the enzyme EC 3.5.1.16, acetylornithine deacetylase, releasing acetate, and forming the arginine precursor L-ornithine.

In arginine biosynthesis II (acetyl cycle)), which is found in most of the prokaryotic and eukaryotic microbes investigated up to now, the two reactions mentioned above are linked: the acetyl group which is removed from N-acetyl-L-ornithine is recycled onto glutamate, regenerating N-acetyl-L-glutamate (NAG). This recycling is performed by the enzyme EC 2.3.1.35, glutamate N-acetyltransferase. This pathway is considered more evolved, since the overall reaction is energetically more favorable [PMID 3534538].

The variant arginine biosynthesis III (via N-acetyl-L-citrulline) is found in several eubacteria. While in the two pathways mentioned above N-acetyl-L-ornithine is deacetylate to L-ornithine, which is subsequntly transcarbamoylated to form L-citrulline, in this variant N-acetyl-L-ornithine is not deacetylated. Instead, it is transcarbamoylated directly by the enzyme EC 2.1.3.9, N-acetylornithine carbamoyltransferase, resulting in N-acetyl-L-citrulline. The enzyme acetylornithine deacetylase can accept N-acetyl-L-citrulline as a substrate, and deacetylates it into L-citrulline [PMID 16585758].

The variant arginine biosynthesis IV (archaebacteria), which has been described in the archaebacterium Sulfolobus acidocaldarius, involves early intermediates that are protected not by acetylation but by a carrier protein (the LysW [LysW L-2-aminoadipate carrier protein]), which participates in the biosynthesis of both L-arginine and L-leucine in these organsims [PMID 23434852].

About This Pathway

This linear variant of the arginine biosynthesis pathway has been reported from the Enterobacteriaceae [PMID 3534538], the Vibrionaceae [PMID 10692366], and the Gram-negative bacterium Myxococcus xanthus [PMID 9829957]. The pathway was also described in the archaeon Sulfolobus solfataricus [VandeCasteele90], but in most likelihood that organism possesses a different variant of the pathway (see arginine biosynthesis IV (archaebacteria)).

In this pathway glutamate is acetylated to N-acetyl-glutamate (NAG) by the enzyme NAG synthase, encoded by the argA gene. The acetyl donor for this reaction is acetyl-CoA. NAG is then converted in several enzymatic steps to N-acetyl-ornithine. The acetyl group is removed in the form of acetate by the enzyme acetylornithine deacetylase, encoded by the argE gene. Ornithine is then combined with carbamoyl phosphate to form citrulline, which is converted in two steps to L-arginine.
